MNXR155472: reaction in the MetaNetX namespace

Reaction: 4-aminobenzoate-glutamate (MNXM1092497) + H2O (WATER) = D-glutamate (MNXM331) + 4-aminobenzoate (MNXM421)
Not balanced or not checked.

The same reaction in each source database:
- BiGG DACL: 4-Aminobenzoate + D-Glutamate = H+ + H2O H2O + 4-aminobenzoate-glutamate
